Equation: quercitrin + H2O = L-rhamnopyranose + quercetin
Left side:
- quercitrin [quercitrin-7-olate]: CHEBI:58192; formula C21H19O11, charge -1; SMILES C[C@@H]1O[C@@H](Oc2c(-c3ccc(O)c(O)c3)oc3cc([O-])cc(O)c3c2=O)[C@H](O)[C@H](O)[C@H]1O
- H2O [water]: CHEBI:15377; formula H2O, charge 0; SMILES O
Right side:
- L-rhamnopyranose: CHEBI:62346; formula C6H12O5, charge 0; SMILES C[C@@H]1OC(O)[C@H](O)[C@H](O)[C@H]1O
- quercetin [quercetin-7-olate]: CHEBI:57694; formula C15H9O7, charge -1; SMILES O=c1c(O)c(-c2ccc(O)c(O)c2)oc2cc([O-])cc(O)c12
Reaction SMILES (left to right): C[C@@H]1O[C@@H](O/C2=C(\C3=CC(O)=C(O)C=C3)OC3=CC([O-])=CC(O)=C3C2=O)[C@H](O)[C@H](O)[C@H]1O.[H]O[H]>>C[C@@H]1OC(O)[C@H](O)[C@H](O)[C@H]1O.O=C1C(O)=C(C2=CC(O)=C(O)C=C2)OC2=C1C(O)=CC([O-])=C2
Status: approved, chemically balanced.

Literature: PMID:24815685, PMID:10632887, PMID:17936784, PMID:4632197, PMID:11129592

Enzyme classification: EC 3.2.1.40, alpha-L-rhamnosidase
Gene Ontology function: GO:0030596 alpha-L-rhamnosidase activity
Cross-references: MetaCyc QUERCITRINASE-RXN; KEGG R02436
Rhea entry RHEA:17465.
